Type: protein
Organism: Homo sapiens

Curated causal relations that act on it:
1. NR1D1 (Nuclear receptor subfamily 1 group D member 1) up-regulates the activity of [this protein] by binding.
  Evidence (PMID 35267019; Homo sapiens, blood platelet): Rev-erbα regulates OPHN-1-mediated RhoA/ERM signalling in platelets., The results of the co-immunoprecipitation revealed that Rev-erbα coimmunoprecipitated with OPHN-1 in both mouse and human platelets and this interaction significantly increased upon stimulation with agonist U46619.

Regulated entity: OPHN1
Identifier: O60890
Protein name: Oligophrenin-1